Pathway figure: Resistance to second generation antiandrogens in prostate cancer: pathways and mechanisms
Paper: Resistance to second generation antiandrogens in prostate cancer: pathways and mechanisms. Shiv Verma, et al. Cancer Drug Resist. 2020;3(4):742-761. PMC8992566, F1
Possible Homo sapiens genes, matched automatically to the figure's text: AR, CORT, TBP

Caption: The androgen-androgen receptor signaling pathway. A: The androgen receptor gene resides on the long arm of X chromosome (locus Xq11-Xq12). Upon transcription it produces mRNA containing 8 exons interrupted by introns which codes for the AR protein made up of 919 amino acids. AR protein contains several functional domains such as N-terminal domain (NTD), DNA binding domain (DBD) and ligand binding domain (LBD); B: Ligand binding domain of androgen receptor in complex with its ligand 5-α-dihydrotestosterone (5ADHT). The crystal structure of the androgen receptor ligand binding domain in complex with 5-alpha dihydrotestosterone (PDB ID 1T7T with resolution 1.70Å) was downloaded from RCSB protein databank. The PyMOL molecular visualization system was used to represent the protein-ligand complex in cartoon-sticks form; C: General mechanism of AR signaling. Testosterone diffuses into the cells and gets converted into dihydrotestosterone (DHT) via the action 5-α-reductase (5-a-R). DHT binds to the ligand binding pocket of androgen receptor (AR) and promotes its dissociation from the heat shock protein (HSP). Free AR then translocate into the nucleus and binds to androgen receptor element (ARE) present in the promoter region of AR responsive genes. At the promoter AR recruits components of basal transcriptional machinery such as TATA binding protein (TBP), transcription factor IIF (TFIIF), and cAMP responsive element binding protein (CRBP) which ensures the transcription of AR responsive genes
